MNXR176518: lupanine 17-hydroxylase (cytochrome c)

Reaction: Lupanine (MNXM1371491) + 2 an oxidized c-type cytochrome (MNXM230) + H2O (WATER) = 17-Hydroxylupanine (MNXM1371830) + 2 H(+) (MNXM1) + 2 Cytochromes-C-Reduced (MNXM537)
Mass and charge balanced.
Compounds:
- Lupanine (MNXM1371491; seedM:cpd07658), C15H25N2O, charge 1, SMILES O=C1CCC[C@@H]2[C@@H]3C[C@@H](CN12)[C@@H]1CCCC[NH+]1C3
- an oxidized c-type cytochrome (MNXM230; metacycM:Cytochromes-C-Oxidized), C34H32FeN4O4S2*2, charge -1, SMILES [*]SC(C)C1=C(C)C2=CC3=C(C(C)S[*])C(C)=C4C=C5C(C)=C(CCC(=O)[O-])C6=[N+]5[Fe-]5(N7C(=CC1=[N+]25)C(C)=C(CCC(=O)[O-])C7=C6)N43
- H2O (WATER; mnx:WATER), H2O, charge 0, SMILES [H]O[H]
- 17-Hydroxylupanine (MNXM1371830; seedM:cpd21466), C15H25N2O2, charge 1, SMILES O=C1CCC[C@@H]2[C@@H]3C[C@@H](CN12)[C@@H]1CCCC[NH+]1C3O
- H(+) (MNXM1; mnx:PROTON), H, charge 1, SMILES [H+]
- Cytochromes-C-Reduced (MNXM537; seedM:cpd26785), C34H32FeN4O4S2*2, charge -2, SMILES [*]SC(C)C1=C(C)C2=CC3=C(C(C)S[*])C(C)=C4C=C5C(C)=C(CCC(=O)[O-])C6=[N+]5[Fe-2]5(N2C1=CC1=C(C)C(CCC(=O)[O-])=C([CH+]6)N15)N43
EC numbers: 1.17.2.2 (lupanine 17-hydroxylase (cytochrome c))

The same reaction in each source database:
- ModelSEED rxn23228 (lupanine 17-hydroxylase (cytochrome c); RXN-12887.c): H2O + Lupanine + 2 Cytochromes-C-Oxidized = 2 H+ + 17-Hydroxylupanine + 2 Cytochromes-C-Reduced
